Data on one enzyme class from the literature (BRENDA)
Reaction: (S)-3,5-dihydroxyphenylglycine + 2-oxoglutarate = 2-(3,5-dihydroxyphenyl)-2-oxoacetate + L-glutamate

Natural substrates and products:
- (3,5-dihydroxyphenyl)(oxo)acetate + L-glutamate -> (S)-3,5-dihydroxyphenylglycine + 2-oxoglutarate (the enzyme is involved in the biosynthesis of (S)-3,5-dihydroxyphenylglycine constituent of the glycopeptide antibiotic chloroeremomycin); Amycolatopsis orientalis, Amycolatopsis orientalis A82846 [Sandercock 2001]

Substrates and products:
- (S)-3,5-dihydroxyphenylglycine + 2-oxoglutarate -> (3,5-dihydroxyphenyl)(oxo)acetate + L-glutamate; Amycolatopsis orientalis, Amycolatopsis orientalis A82846 [Sandercock 2001]

Cofactors:
- pyridoxal 5'-phosphate (a pyridoxal-phosphate protein); Amycolatopsis orientalis [Sandercock 2001]

Function:
- physiological function (the enzyme is involved in the biosynthesis of (S)-3,5-dihydroxyphenylglycine of the glycopeptide antibiotic chloroeremomycin); Amycolatopsis orientalis [Sandercock 2001]

Subunits:
- x * 49800, electrospray ionisation mass spectrometry; Amycolatopsis orientalis [Sandercock 2001]

Molecular weight:
- 49800 Da (x * 49800, electrospray ionisation mass spectrometry); Amycolatopsis orientalis [Sandercock 2001]

Temperature optimum:
- 30 °C (assay at); Amycolatopsis orientalis [Sandercock 2001]

Cloning:
- expression of the N-terminal His6-tagged protein in Escherichia coli; Amycolatopsis orientalis [Sandercock 2001]

Enzyme: EC 2.6.1.103: (S)-3,5-dihydroxyphenylglycine transaminase.
Class: Transferases > Transferring nitrogenous groups > Transaminases
Synonyms: HpgT
KEGG pathways: Biosynthesis of secondary metabolites
Protein:
- Amycolatopsis orientalis, Amycolatopsis orientalis A82846 [Sandercock 2001]
Names used:
- HpgT; Amycolatopsis orientalis [Sandercock 2001]

References:
[Sandercock 2001] Sandercock, A.M.; Charles, E.H.; Scaife, W.; Kirkpatrick, P.N.; O’Brien, S.W.; Papageorgiou, E.A.; Spencer, J.B.; Williams, D.H. Biosynthesis of the di-meta-hydroxyphenylglycine constituent of the vancomycin-group antibiotic chloroeremomycin (2001), Chem. Commun. (Camb. ), 2001, 1252-12653.